Ortholog: myo-inositol 2-dehydrogenase / D-chiro-inositol 1-dehydrogenase
KEGG ortholog K00010
Symbol: iolG
EC: 1.1.1.18, 1.1.1.369

Reactions catalysed:
- myo-Inositol + NAD+ <=> 2,4,6/3,5-Pentahydroxycyclohexanone + NADH + H+ (R01183)
- 1D-chiro-Inositol + NAD+ <=> 1-Keto-D-chiro-inositol + NADH + H+ (R09951)

Pathways:
- Streptomycin biosynthesis (map00521)
- Inositol phosphate metabolism (map00562)
- Metabolic pathways (map01100)
- Biosynthesis of secondary metabolites (map01110)
- Microbial metabolism in diverse environments (map01120)

Functional classification:
- Enzymes > 1. Oxidoreductases > 1.1  Acting on the CH-OH group of donors > 1.1.1  With NAD+ or NADP+ as acceptor > 1.1.1.18  inositol 2-dehydrogenase
- Enzymes > 1. Oxidoreductases > 1.1  Acting on the CH-OH group of donors > 1.1.1  With NAD+ or NADP+ as acceptor > 1.1.1.369  D-chiro-inositol 1-dehydrogenase

Genes in model organisms:
- Bacillus subtilis subsp. subtilis 168: yrbE, iolG

Cross-references:
- COG: COG0673
- GO: 0050112

References:
- Yoshida K et al. Genetic modification of Bacillus subtilis for production of D-chiro-inositol, an investigational drug candidate for treatment of type 2 diabetes and polycystic ovary syndrome. Appl Environ Microbiol 72:1310-5 (2006) doi:10.1128/AEM.72.2.1310-1315.2006
